A biochemical reaction

Equation:
Phosphatidate + H2O <=> 2-Acyl-sn-glycerol 3-phosphate + Fatty acid

Compounds:
  H2O (C00001, H2O)
  Fatty acid (C00162, CHO2R)
  Phosphatidate (C00416, C5H7O8PR2)
  2-Acyl-sn-glycerol 3-phosphate (C03974, C4H8O7PR)

Substrate-product pairs:
  Phosphatidate / 2-Acyl-sn-glycerol 3-phosphate (RC00041)

The reaction described above: phospholipid sn-1 acylhydrolase
KEGG reaction R12796

Enzymes:
  phospholipid sn-1 acylhydrolase (EC 3.1.1.118)

Cross-references:
  RHEA: 44651
